Murein Recycling in Geobacter metallireducens
Subsystem of Feist2014 - Geobacter metallireducens GS-15 metabolism (BioModels MODEL2204190002), a genome-scale metabolic model of Geobacter metallireducens. It holds 38 reactions and 19 genes.

1. D-alanine-D-alanine dipeptidase, EC 3.4.17.14
   D-Alanyl-D-alanine + H2O → 2 D-Alanine  (cytosol)

2. murein D,D-endopeptidase (murein3px4p) (periplasm)
   H2O + two disacharide linked murein units, tripeptide crosslinked tetrapeptide (A2pm->D-ala) (middle of chain) → two linked disacharide tetrapeptide and tripeptide murein units (uncrosslinked, middle of chain)  (periplasm)

3. murein lytic transglycosylase (murein4p3p) (periplasm)
   two linked disacharide tetrapeptide and tripeptide murein units (uncrosslinked, middle of chain) → N-Acetyl-D-glucosamine(anhydrous)N-Acetylmuramyl-tripeptide + N-Acetyl-D-glucosamine(anhydrous)N-Acetylmuramyl-tetrapeptide  (periplasm)
   Genes: Gmet_1377 or Gmet_1953 or Gmet_2481 or Gmet_2556 or Gmet_3262

4. N-Acetyl-D-glucosamine(anhydrous)N-Acetylmuramyl-tripeptide amidase (periplasm)
   N-Acetyl-D-glucosamine(anhydrous)N-Acetylmuramyl-tripeptide + H2O → L-alanine-D-glutamate-meso-2,6-diaminoheptanedioate + N-Acetyl-D-glucosamine(anhydrous)N-Acetylmuramic acid  (periplasm)
   Genes: Gmet_1188 or Gmet_1425

5. tripeptide (LalaDgluMdap) transport via ABC system (periplasm)
   ATP [cytosol] + H2O [cytosol] + L-alanine-D-glutamate-meso-2,6-diaminoheptanedioate [periplasm] → L-alanine-D-glutamate-meso-2,6-diaminoheptanedioate [cytosol] + ADP [cytosol] + H+ [cytosol] + Phosphate [cytosol]

6. L-alanyl-gamma-D-glutamyl-meso-diaminopimelate hydrolase
   L-alanine-D-glutamate-meso-2,6-diaminoheptanedioate + H2O → meso-2,6-Diaminoheptanedioate + L-alanine-D-glutamate  (cytosol)

7. L-alanyl-gamma-glutamate epimerase, EC 5.1.1.20
   L-alanine-D-glutamate ⇌ L-alanine-L-glutamate  (cytosol)

8. L-alanyl-gamma-L-glutamate peptidase, EC 3.4.13.18
   L-alanine-L-glutamate + H2O → L-Alanine + L-Glutamate  (cytosol)

9. UDP-N-acetylmuramate:L-alanyl-gamma-D-glutamyl-meso-diaminopimelate ligase
   L-alanine-D-glutamate-meso-2,6-diaminoheptanedioate + ATP + UDP-N-acetylmuramate → ADP + H+ + Phosphate + UDP-N-acetylmuramoyl-L-alanyl-D-gamma-glutamyl-meso-2,6-diaminopimelate  (cytosol)

10. GlcNAc-anhMurNAc transport in via proton symport (periplasm)
   N-Acetyl-D-glucosamine(anhydrous)N-Acetylmuramic acid [periplasm] + H+ [periplasm] → N-Acetyl-D-glucosamine(anhydrous)N-Acetylmuramic acid [cytosol] + H+ [cytosol]

11. N-Acetyl-D-glucosamine(anhydrous)N-Acetylmuramyl beta -1,4-N-acetylglucosaminidase
   N-Acetyl-D-glucosamine(anhydrous)N-Acetylmuramic acid + H2O → N-Acetyl-D-glucosamine + 1,6-anhydrous-N-Acetylmuramate  (cytosol)
   Genes: Gmet_2918 or Gmet_3177 or Gmet_0833

12. N-acetylglucosamine kinase, EC 2.7.1.59
   N-Acetyl-D-glucosamine + ATP → N-Acetyl-D-glucosamine 6-phosphate + ADP + H+  (cytosol)

13. 1,6-anhydrous-N-Acetylmuramate kinase
   1,6-anhydrous-N-Acetylmuramate + ATP + H2O → N-acetylmuramate 6-phosphate + ADP + H+  (cytosol)

14. GlcNAc-anhMurNAc tripeptide transport in via proton symport (periplasm)
   N-Acetyl-D-glucosamine(anhydrous)N-Acetylmuramyl-tripeptide [periplasm] + H+ [periplasm] → N-Acetyl-D-glucosamine(anhydrous)N-Acetylmuramyl-tripeptide [cytosol] + H+ [cytosol]

15. N-Acetyl-D-glucosamine(anhydrous)N-Acetylmuramyl-tripeptide amidase
   N-Acetyl-D-glucosamine(anhydrous)N-Acetylmuramyl-tripeptide + H2O → L-alanine-D-glutamate-meso-2,6-diaminoheptanedioate + N-Acetyl-D-glucosamine(anhydrous)N-Acetylmuramic acid  (cytosol)
   Genes: Gmet_1188 or Gmet_1425

16. N-Acetyl-D-glucosamine(anhydrous)N-Acetylmuramyl-tripeptide beta -1,4-N-acetylglucosaminidase
   N-Acetyl-D-glucosamine(anhydrous)N-Acetylmuramyl-tripeptide + H2O → N-Acetyl-D-glucosamine + 1,6-anhydrous-N-Acetylmuramyl-tripeptide  (cytosol)
   Genes: Gmet_2918 or Gmet_3177 or Gmet_0833

17. anhydrous-N-Acetylmuramyl-tripeptide amidase
   1,6-anhydrous-N-Acetylmuramyl-tripeptide + H2O → L-alanine-D-glutamate-meso-2,6-diaminoheptanedioate + 1,6-anhydrous-N-Acetylmuramate  (cytosol)
   Genes: Gmet_1188 or Gmet_1425

18. N-Acetyl-D-glucosamine(anhydrous)N-Acetylmuramyl-tetrapeptide amidase (periplasm)
   N-Acetyl-D-glucosamine(anhydrous)N-Acetylmuramyl-tetrapeptide + H2O → L-alanine-D-glutamate-meso-2,6-diaminoheptanedioate-D-alanine + N-Acetyl-D-glucosamine(anhydrous)N-Acetylmuramic acid  (periplasm)
   Genes: Gmet_1188 or Gmet_1425

19. tetrapeptide L,D-carboxypeptidase (periplasm)
   L-alanine-D-glutamate-meso-2,6-diaminoheptanedioate-D-alanine + H2O → L-alanine-D-glutamate-meso-2,6-diaminoheptanedioate + D-Alanine  (periplasm)

20. tetrapeptide (LalaDgluMdapDala) transport via ABC system (periplasm)
   ATP [cytosol] + H2O [cytosol] + L-alanine-D-glutamate-meso-2,6-diaminoheptanedioate-D-alanine [periplasm] → L-alanine-D-glutamate-meso-2,6-diaminoheptanedioate-D-alanine [cytosol] + ADP [cytosol] + H+ [cytosol] + Phosphate [cytosol]

21. tetrapeptide L,D-carboxypeptidase
   L-alanine-D-glutamate-meso-2,6-diaminoheptanedioate-D-alanine + H2O → L-alanine-D-glutamate-meso-2,6-diaminoheptanedioate + D-Alanine  (cytosol)

22. UDP-N-acetylmuramate:L-alanyl-gamma-D-glutamyl-meso-diaminopimelate-D-alanine ligase
   L-alanine-D-glutamate-meso-2,6-diaminoheptanedioate-D-alanine + ATP + UDP-N-acetylmuramate → ADP + H+ + Phosphate + UDP-N-acetylmuramoyl-L-alanyl-D-gamma-glutamyl-meso-2,6-diaminopimelate-D-alanine  (cytosol)

23. UDP-N-acetylmuramoyl-L-alanyl-D-gamma-glutamyl-meso-2,6-diaminopimelate-D-alanine L,D-carboxypeptidase
   H2O + UDP-N-acetylmuramoyl-L-alanyl-D-gamma-glutamyl-meso-2,6-diaminopimelate-D-alanine → D-Alanine + UDP-N-acetylmuramoyl-L-alanyl-D-gamma-glutamyl-meso-2,6-diaminopimelate  (cytosol)

24. N-Acetyl-D-glucosamine(anhydrous)N-Acetylmuramyl-tetrapeptide L,D-carboxypeptidase (periplasmic)
   N-Acetyl-D-glucosamine(anhydrous)N-Acetylmuramyl-tetrapeptide + H2O → D-Alanine + N-Acetyl-D-glucosamine(anhydrous)N-Acetylmuramyl-tripeptide  (periplasm)

25. GlcNAc-anhMurNAc tetrapeptide transport in via proton symport (periplasm)
   N-Acetyl-D-glucosamine(anhydrous)N-Acetylmuramyl-tetrapeptide [periplasm] + H+ [periplasm] → N-Acetyl-D-glucosamine(anhydrous)N-Acetylmuramyl-tetrapeptide [cytosol] + H+ [cytosol]

26. N-Acetyl-D-glucosamine(anhydrous)N-Acetylmuramyl-tetrapeptide amidase
   N-Acetyl-D-glucosamine(anhydrous)N-Acetylmuramyl-tetrapeptide + H2O → L-alanine-D-glutamate-meso-2,6-diaminoheptanedioate-D-alanine + N-Acetyl-D-glucosamine(anhydrous)N-Acetylmuramic acid  (cytosol)
   Genes: Gmet_1188 or Gmet_1425

27. N-Acetyl-D-glucosamine(anhydrous)N-Acetylmuramyl-tetrapeptide L,D-carboxypeptidase
   N-Acetyl-D-glucosamine(anhydrous)N-Acetylmuramyl-tetrapeptide + H2O → D-Alanine + N-Acetyl-D-glucosamine(anhydrous)N-Acetylmuramyl-tripeptide  (cytosol)

28. N-Acetyl-D-glucosamine(anhydrous)N-Acetylmuramyl-tetrapeptide beta -1,4-N-acetylglucosaminidase
   N-Acetyl-D-glucosamine(anhydrous)N-Acetylmuramyl-tetrapeptide + H2O → N-Acetyl-D-glucosamine + 1,6-anhydrous-N-Acetylmuramyl-tetrapeptide  (cytosol)
   Genes: Gmet_2918 or Gmet_3177 or Gmet_0833

29. anhydrous-N-Acetylmuramyl-tetrapeptide amidase
   1,6-anhydrous-N-Acetylmuramyl-tetrapeptide + H2O → L-alanine-D-glutamate-meso-2,6-diaminoheptanedioate-D-alanine + 1,6-anhydrous-N-Acetylmuramate  (cytosol)
   Genes: Gmet_1188 or Gmet_1425

30. anhydrous-N-Acetylmuramyl-tetrapeptide L,D-carboxypeptidase
   1,6-anhydrous-N-Acetylmuramyl-tetrapeptide + H2O → D-Alanine + 1,6-anhydrous-N-Acetylmuramyl-tripeptide  (cytosol)

31. murein D,D-endopeptidase (murein5px4p) (periplasm)
   H2O + two disacharide linked murein units, pentapeptide crosslinked tetrapeptide (A2pm->D-ala) (middle of chain) → two linked disacharide pentapeptide and tetrapeptide murein units (uncrosslinked, middle of chain)  (periplasm)

32. murein D,D-endopeptidase (murein4px4px4p) (periplasm)
   H2O + three disacharide linked murein units (tetrapeptide crosslinked tetrapeptide (A2pm->D-ala) & tetrapeptide corsslinked tetrapeptide (A2pm->D-ala)) (middle of chain) → three disacharide linked murein units (tetrapeptide crosslinked tetrapeptide (A2pm->D-ala), one uncrosslinked tetrapaptide) (middle of chain)  (periplasm)

33. murein lytic transglycosylase (murein4px4p4p) (periplasm)
   three disacharide linked murein units (tetrapeptide crosslinked tetrapeptide (A2pm->D-ala), one uncrosslinked tetrapaptide) (middle of chain) → N-Acetyl-D-glucosamine(anhydrous)N-Acetylmuramyl-tetrapeptide + two disacharide linked murein units, tetrapeptide corsslinked tetrapeptide (A2pm->D-ala) (middle of chain)  (periplasm)
   Genes: Gmet_1377 or Gmet_1953 or Gmet_2481 or Gmet_2556 or Gmet_3262

34. murein D,D-endopeptidase (murein4px4p) (periplasm)
   H2O + two disacharide linked murein units, tetrapeptide corsslinked tetrapeptide (A2pm->D-ala) (middle of chain) → two linked disacharide tetrapeptide murein units (uncrosslinked, middle of chain)  (periplasm)

35. murein lytic transglycosylase (murein4p4p) (periplasm)
   two linked disacharide tetrapeptide murein units (uncrosslinked, middle of chain) → 2 N-Acetyl-D-glucosamine(anhydrous)N-Acetylmuramyl-tetrapeptide  (periplasm)
   Genes: Gmet_1377 or Gmet_1953 or Gmet_2481 or Gmet_2556 or Gmet_3262

36. murein L,D-endopeptidase (murein3px3p) (periplasm)
   H2O + two disacharide linked murein units, tripeptide crosslinked tripeptide (A2pm->A2pm) (middle of chain) → two linked disacharide tripeptide murein units (uncrosslinked, middle of chain)  (periplasm)
   Genes: Gmet_0348 or Gmet_1681 or Gmet_1750 or Gmet_1854 or Gmet_2529 or Gmet_2530 or Gmet_3012 or Gmet_1238 or Gmet_1350

37. murein lytic transglycosylase (murein3p3p) (periplasm)
   two linked disacharide tripeptide murein units (uncrosslinked, middle of chain) → 2 N-Acetyl-D-glucosamine(anhydrous)N-Acetylmuramyl-tripeptide  (periplasm)
   Genes: Gmet_1377 or Gmet_1953 or Gmet_2481 or Gmet_2556 or Gmet_3262

38. murein L,D-endopeptidase (murein5px3p) (periplasm)
   H2O + two disacharide linked murein units, pentapeptide corsslinked tripeptide (A2pm->A2pm) (middle of chain) → two linked disacharide pentapeptide and tripeptide murein units (uncrosslinked, middle of chain)  (periplasm)
   Genes: Gmet_0348 or Gmet_1681 or Gmet_1750 or Gmet_1854 or Gmet_2529 or Gmet_2530 or Gmet_3012 or Gmet_1238 or Gmet_1350